Tetradecanoylphorbol Acetate
Gallus gallus, Comparative Toxicogenomics Database, MeSH D013755

Tetradecanoylphorbol Acetate results in increased expression of mRNA:
- EPX, H3-3A, MAP2K1, MAPK3, RAF1 (PMID 37806080)
- HMOX1 (PMID 9511760)

Tetradecanoylphorbol Acetate results in increased phosphorylation of protein:
- MAP2K1, MAPK1, MAPK3, RAF1 (PMID 37806080)

Tetradecanoylphorbol Acetate results in increased expression of protein:
- EPX (PMID 37806080)

Interactions in context:
- [Tetradecanoylphorbol Acetate co-treated with Acrolein] results in increased expression of BAX protein (PMID 37806080)
- [Tetradecanoylphorbol Acetate co-treated with Acrolein] results in decreased expression of BCL2 mRNA (PMID 37806080)
- [Tetradecanoylphorbol Acetate co-treated with Acrolein] results in decreased expression of BCL2 protein (PMID 37806080)
- [Tetradecanoylphorbol Acetate co-treated with Acrolein] results in increased expression of CASP3 mRNA (PMID 37806080)
- [Tetradecanoylphorbol Acetate co-treated with Acrolein] results in increased expression of CASP3 protein (PMID 37806080)
- [Tetradecanoylphorbol Acetate co-treated with Acrolein] results in increased expression of CASP9 mRNA (PMID 37806080)
- [Tetradecanoylphorbol Acetate co-treated with Acrolein] results in increased expression of CYCS mRNA (PMID 37806080)
- Acrolein inhibits the reaction [Tetradecanoylphorbol Acetate results in increased expression of EPX mRNA] (PMID 37806080)
- Acrolein inhibits the reaction [Tetradecanoylphorbol Acetate results in increased expression of EPX protein] (PMID 37806080)
- benzyloxycarbonyl-valyl-alanyl-aspartic acid inhibits the reaction [Acrolein inhibits the reaction [Tetradecanoylphorbol Acetate results in increased expression of EPX mRNA]] (PMID 37806080)
- benzyloxycarbonyl-valyl-alanyl-aspartic acid inhibits the reaction [Acrolein inhibits the reaction [Tetradecanoylphorbol Acetate results in increased expression of EPX protein]] (PMID 37806080)
- Acrolein inhibits the reaction [Tetradecanoylphorbol Acetate results in increased expression of H3-3A mRNA] (PMID 37806080)
- benzyloxycarbonyl-valyl-alanyl-aspartic acid inhibits the reaction [Acrolein inhibits the reaction [Tetradecanoylphorbol Acetate results in increased expression of H3-3A mRNA]] (PMID 37806080)
- Acrolein inhibits the reaction [Tetradecanoylphorbol Acetate results in increased expression of MAP2K1 mRNA] (PMID 37806080)
- Acrolein inhibits the reaction [Tetradecanoylphorbol Acetate results in increased phosphorylation of MAP2K1 protein] (PMID 37806080)
- Acrolein inhibits the reaction [Tetradecanoylphorbol Acetate results in increased phosphorylation of MAPK1 protein] (PMID 37806080)
- Acrolein inhibits the reaction [Tetradecanoylphorbol Acetate results in increased expression of MAPK3 mRNA] (PMID 37806080)
- Acrolein inhibits the reaction [Tetradecanoylphorbol Acetate results in increased phosphorylation of MAPK3 protein] (PMID 37806080)
- Acrolein inhibits the reaction [Tetradecanoylphorbol Acetate results in increased expression of RAF1 mRNA] (PMID 37806080)
- Acrolein inhibits the reaction [Tetradecanoylphorbol Acetate results in increased phosphorylation of RAF1 protein] (PMID 37806080)

Effects on cell and tissue processes:
- Tetradecanoylphorbol Acetate results in decreased cardiac muscle cell contraction, in Embryo, Nonmammalian, Myocytes, Cardiac, Cells, Cultured (PMID 26304238)
- Acrolein affects the reaction [Tetradecanoylphorbol Acetate results in increased neutrophil extracellular trap], in Neutrophils (PMID 37806080)
- benzyloxycarbonyl-valyl-alanyl-aspartic acid affects the reaction [Acrolein affects the reaction [Tetradecanoylphorbol Acetate results in increased neutrophil extracellular trap]], in Neutrophils (PMID 37806080)
- Tetradecanoylphorbol Acetate results in increased neutrophil extracellular trap, in Neutrophils (PMID 37806080)
- Acrolein inhibits the reaction [[Tetradecanoylphorbol Acetate affects reactive oxygen species metabolic process] which results in increased abundance of Reactive Oxygen Species], in Neutrophils (PMID 37806080)
- Tetradecanoylphorbol Acetate affects reactive oxygen species metabolic process, in Neutrophils (PMID 37806080)
- [Tetradecanoylphorbol Acetate affects reactive oxygen species metabolic process] which results in increased abundance of Reactive Oxygen Species, in Neutrophils (PMID 37806080)
